Disease: Oculo-auricular syndrome
KEGG disease H01012
Category: Congenital malformation

Oculo-auricular syndrome is a rare developmental recessive condition characterized by ophthalmic anomalies and a particular cleft ear lobule. Previously described ocular abnormalities include bilateral microcornea, posterior synechiae, cataract, chorioretinal colobomas, and rod-cone dystrophy. Mutation in the human Hmx1 ortholog HMX1 (NKX5-3) results in this disease.

## Genes
  HMX1 (H6 family homeobox 1)

## Classification
  Human diseases in ICD-11 classification > 20 Developmental anomalies > Multiple developmental anomalies or syndromes > LD21  Syndromes with eye anomalies as a major feature

## Cross-references
  ICD-11: LD21.Y
  OMIM: 612109

## References
  Schorderet DF et al. Mutation in the human homeobox gene NKX5-3 causes an oculo-auricular syndrome. Am J Hum Genet 82:1178-84 (2008) doi:10.1016/j.ajhg.2008.03.007
  Vaclavik V et al. Retinal dystrophy in the oculo-auricular syndrome due to HMX1 mutation. Ophthalmic Genet 32:114-7 (2011) doi:10.3109/13816810.2011.562955
